MNXR142922: Ala L glu L exchange

Reaction: Ala L glu L (MNXM8263) [side 1] = Ala L glu L (MNXM8263) [side 2]
Mass and charge balanced. Transport between compartments.

The same reaction in each source database:
- BiGG EX_ala_L_glu__L_e (Ala L glu L exchange): Ala L glu L C8H13N2O5 [model boundary] = Ala L glu L C8H13N2O5 [extracellular]
